# Trichloroethene <=> Chloral
KEGG reaction R09146

## Equation
Trichloroethene <=> Chloral

## Compounds
Trichloroethene (C06790, C2HCl3)
Chloral (C14866, C2HCl3O)

## Substrate-product pairs
Trichloroethene / Chloral (RC01733)

## Pathways
Chloroalkane and chloroalkene degradation (map00625)
Microbial metabolism in diverse environments (map01120)

## Enzymes
(EC 1.14.-.-)

## Comment
soluble methane monooxygenase
